E2F5 (E2F transcription factor 5, p130-binding)
Signalling relations curated in SPIKE. Organism: Homo sapiens.

Member of: E2F transcription repressors (family); E2F4-5 (family); E2Fs/E2Fs inhibitors (family); E2F4/5 (family)
Upstream: CREB1 activates (+) E2F5 by transcription regulation. CREB1 TF target genes [Sherman 2010, PMID 20864035]
Upstream: RBL2 activates (+) E2F5 by physical interaction [Dimova 2005, PMID 15838517]
Upstream: MIR449A inhibits (-) E2F5 [Redshaw 2008, PMID 19056356]
Downstream: E2F5 inhibits (-) MYC by transcription regulation. Generated from Curie catalysis cre994 and reaction () [Calzone 2008, PMID 18319725]
Downstream: E2F5 inhibits (-) GMNN by transcription regulation. Generated from Curie catalysis cre993 and reaction () [Calzone 2008, PMID 18319725]
Downstream: E2F5 activates (+) FSHR by transcription regulation. Generated from Curie catalysis cre992 and reaction () [Calzone 2008, PMID 18319725]
Downstream: E2F5 inhibits (-) ESR1 by transcription regulation. Generated from Curie catalysis cre991 and reaction () [Calzone 2008, PMID 18319725]
Downstream: E2F5 inhibits (-) BIRC5 by transcription regulation. Generated from Curie catalysis cre990 and reaction () [Calzone 2008, PMID 18319725]
Interacts with: SMAD3 [PMID 12150994]